Genome-Wide Differential Methylation Profiles from Two Terpene-Rich Medicinal Plant Extracts Administered in Osteoarthritis Rats
Genome-Wide Differential Methylation Profiles from Two Terpene-Rich Medicinal Plant Extracts Administered in Osteoarthritis Rats. Younhee Shin, et al. Plants (Basel). 2021 Jun;10(6):1132. PMC8227118, F7

The PI3K/AKT signaling pathway with the heat map representation of level 1–3 and subset 1 and 2 DMRs (including all genic regions).

Automatic matches of the figure's words to Homo sapiens gene names (unchecked): BCR, CD19, RAC1, PLEK, PI3, PTEN, PDK1, CD37, TSC2, RAF1, RHEB, BAD, MDM2, MTOR, ELF4
